fumarate:L-2,3-diaminopropanoate ligase (AMP-forming)
KEGG reaction R10940

[Equation]
ATP + Fumarate + L-2,3-Diaminopropanoate <=> AMP + Diphosphate + N3-Fumaroyl-L-2,3-diaminopropanoate

[Compounds]
* ATP (C00002, C10H16N5O13P3)
* Diphosphate (C00013, H4P2O7)
* AMP (C00020, C10H14N5O7P)
* Fumarate (C00122, C4H4O4)
* L-2,3-Diaminopropanoate (C03401, C3H8N2O2)
* N3-Fumaroyl-L-2,3-diaminopropanoate (C20961, C7H10N2O5)

[Substrate-product pairs]
* L-2,3-Diaminopropanoate / N3-Fumaroyl-L-2,3-diaminopropanoate (RC00096)
* Fumarate / N3-Fumaroyl-L-2,3-diaminopropanoate (RC00957)

[Pathways]
* Biosynthesis of various antibiotics (map00998)
* Metabolic pathways (map01100)
* Biosynthesis of secondary metabolites (map01110)

[Modules]
* Dapdiamides biosynthesis, L-2,3-diaminopropanoate => dapdiamide A/B/C (M00904)

[Enzymes]
* fumarate---(S)-2,3-diaminopropanoate ligase (EC 6.3.2.46)

[Orthologs]
* fumarate---(S)-2,3-diaminopropanoate ligase (ddaG, K22113)

[Cross-references]
* RHEA: 44343
